MNXR105920: Amino Acid-Polyamine-Organocation (APC)

Reaction: L-alanine (MNXM1105732) [side 1] + L-arginine (MNXM739527) [side 2] = L-alanine (MNXM1105732) [side 2] + L-arginine (MNXM739527) [side 1]
Mass and charge balanced. Transport between compartments.
Compounds:
- L-alanine (MNXM1105732; chebi:57972), C3H7NO2, charge 0, SMILES C[C@H]([NH3+])C(=O)[O-]
- L-arginine (MNXM739527; chebi:32682), C6H15N4O2, charge 1, SMILES NC(=[NH2+])NCCC[C@H]([NH3+])C(=O)[O-]
EC numbers: 2.A.3.8.15

The same reaction in each source database:
- BiGG r2009 (Amino Acid-Polyamine-Organocation (APC)): L-Arginine [cytosol] + L-Alanine [extracellular] = L-Alanine [cytosol] + L-Arginine [extracellular]
- VMH r2009: L-alanine [cytosol] + L-arginine [extracellular] => L-alanine [extracellular] + L-arginine [cytosol]
